# Minovincinine + Acetyl-CoA <=> Echitovenine + CoA
KEGG reaction R05870

## Equation
Minovincinine + Acetyl-CoA <=> Echitovenine + CoA

## Compounds
* CoA (C00010, C21H36N7O16P3S)
* Acetyl-CoA (C00024, C23H38N7O17P3S)
* Minovincinine (C11783, C21H26N2O3)
* Echitovenine (C11784, C23H28N2O4)

## Substrate-product pairs
* CoA / Acetyl-CoA (RC00004)
* Minovincinine / Echitovenine (RC00037)

## Pathways
* Indole alkaloid biosynthesis (map00901)
* Biosynthesis of secondary metabolites (map01110)

## Orthologs
* minovincinine 19-hydroxy-O-acetyltransferase (MAT, K12699)

## Comment
* Minovincinine-19-hydroxy-O-acetyltransferase(MAT), Acetyl CoA-
* dependent

## Cross-references
* RHEA: 61079
